MNXR196912: reaction in the MetaNetX namespace

Reaction: andiconin (MNXM1368225) + H(+) (MNXM1) + O2 (MNXM735438) + NADPH (MNXM738702) = andilesin D (MNXM1368227) + NADP(+) (MNXM5) + H2O (WATER)
Mass and charge balanced.
Compounds:
- andiconin (MNXM1368225; seedM:cpd35068), C25H30O5, charge 0, SMILES CC1(C)C(=O)C=C[C@@]2(C)[C@H]1CC[C@]13C[C@]4(C)C(=O)[C@](C)(C[C@@H]21)[C@]31COC(=O)C1=C4O
- H(+) (MNXM1; mnx:PROTON), H, charge 1, SMILES [H+]
- O2 (MNXM735438; chebi:15379), O2, charge 0, SMILES O=O
- NADPH (MNXM738702; chebi:57783), C21H26N7O17P3, charge -4, SMILES NC(=O)C1=CN([C@@H]2O[C@H](COP(=O)([O-])OP(=O)([O-])OC[C@H]3O[C@@H](N4C=NC5=C4N=CN=C5N)[C@H](OP(=O)([O-])[O-])[C@@H]3O)[C@@H](O)[C@H]2O)C=CC1
- andilesin D (MNXM1368227; seedM:cpd31414), C25H30O6, charge 0, SMILES CC1(C)OC(=O)C=C[C@@]2(C)[C@H]1CC[C@]13C[C@]4(C)C(=O)[C@](C)(C[C@@H]21)[C@]31COC(=O)C1=C4O
- NADP(+) (MNXM5; chebi:58349), C21H25N7O17P3, charge -3, SMILES NC(=O)C1=CC=C[N+]([C@@H]2O[C@H](COP(=O)([O-])OP(=O)([O-])OC[C@H]3O[C@@H](N4C=NC5=C4N=CN=C5N)[C@H](OP(=O)([O-])[O-])[C@@H]3O)[C@@H](O)[C@H]2O)=C1
- H2O (WATER; mnx:WATER), H2O, charge 0, SMILES [H]O[H]

The same reaction in each source database:
- ModelSEED rxn41386: NADPH + O2 + H+ + andiconin = H2O + NADP + andilesin D
